MNXR205710: reaction in the MetaNetX namespace

Reaction: alpha-D-galactose (MNXM1364486) [side 1] + 2 Na(+) (MNXM27) [side 1] = alpha-D-galactose (MNXM1364486) [side 2] + 2 Na(+) (MNXM27) [side 2]
Mass and charge balanced. Transport between compartments.
Compounds:
- alpha-D-galactose (MNXM1364486; chebi:28061), C6H12O6, charge 0, SMILES OC[C@H]1O[C@H](O)[C@H](O)[C@@H](O)[C@H]1O
- Na(+) (MNXM27; chebi:29101), Na, charge 1, SMILES [Na+]

The same reaction in each source database:
- VMH HMR_8877: 2 Sodium [extracellular] + D-Galactose [extracellular] => 2 Sodium [cytosol] + D-Galactose [cytosol]
